2-oxoglutarate dehydrogenase, mitochondrial (gene OGDH, UniProt Q02218, HMDBP00439, locus 7p14-p13); also called 2-oxoglutarate dehydrogenase complex component E1, Alpha-ketoglutarate dehydrogenase, OGDC-E1

Organism: Homo sapiens
Type: enzyme
EC: 1.2.4.2
Location: Mitochondrion matrix
General function: Involved in oxoglutarate dehydrogenase (succinyl-transferring) activity
Specific function: The 2-oxoglutarate dehydrogenase complex catalyzes the overall conversion of 2-oxoglutarate to succinyl-CoA and CO(2). It contains multiple copies of three enzymatic components: 2-oxoglutarate dehydrogenase (E1), dihydrolipoamide succinyltransferase (E2) and lipoamide dehydrogenase (E3).
Domains: Transket_pyr (PF02779), E1_dh (PF00676)

Reactions
Oxoglutaric acid + [dihydrolipoyllysine-residue succinyltransferase] lipoyllysine = [dihydrolipoyllysine-residue succinyltransferase] S-succinyldihydrolipoyllysine + CO(2) (experimental data)
reaction R00621 (experimental data)
reaction R01933 (experimental data)
Oxoadipic acid + Enzyme N6-(lipoyl)lysine = [Dihydrolipoyllysine-residue succinyltransferase] S-glutaryldihydrolipoyllysine + Carbon dioxide (experimental data; R01940)
3-Carboxy-1-hydroxypropylthiamine diphosphate + Enzyme N6-(lipoyl)lysine = [Dihydrolipoyllysine-residue succinyltransferase] S-succinyldihydrolipoyllysine + Thiamine pyrophosphate (experimental data; R03316)

Associated metabolites
Thiamine pyrophosphate; Carbon dioxide; Oxoglutaric acid; 3-Carboxy-1-hydroxypropylthiamine diphosphate; (S)-Succinyldihydrolipoamide; Lipoamide; Oxoadipic acid; S-Glutaryldihydrolipoamide; Glutaryl-CoA; 2-Ketobutyric acid; NAD; Succinyl-CoA; Coenzyme A; NADH; S-Acetyldihydrolipoamide-E; 2-(a-Hydroxyethyl)thiamine diphosphate; Hydrogen Ion

Pathways
2-ketoglutarate dehydrogenase complex deficiency (SMP00549); Citrate cycle (TCA cycle) (map00020); Citric Acid Cycle (SMP00057); Congenital lactic acidosis (SMP00546); Fumarase deficiency (SMP00547); Glutaminolysis and Cancer (SMP02298); Lysine degradation (map00310); Lysine degradation (map00310); Mitochondrial complex II deficiency (SMP00548); Pyruvate dehydrogenase deficiency (E2) (SMP00551); Pyruvate dehydrogenase deficiency (E3) (SMP00550); The oncogenic action of 2-hydroxyglutarate (SMP02291); The oncogenic action of D-2-hydroxyglutarate in  Hydroxygluaricaciduria (SMP02359); The Oncogenic Action of Fumarate (SMP02295); The oncogenic action of L-2-hydroxyglutarate in  Hydroxygluaricaciduria (SMP02358); The Oncogenic Action of Succinate (SMP02292); Tryptophan metabolism (map00380); Warburg Effect (SMP00654)

Gene Ontology
Biological process: cellular nitrogen compound metabolic process; lysine catabolic process; tricarboxylic acid cycle; glycolysis; pyramidal neuron development; hippocampus development; cerebellar cortex development; striatum development; olfactory bulb mitral cell layer development; tangential migration from the subventricular zone to the olfactory bulb; thalamus development
Cellular component: mitochondrial membrane; mitochondrial matrix
Function: binding; catalytic activity; vitamin binding; oxidoreductase activity; oxidoreductase activity, acting on the aldehyde or oxo group of donors; oxidoreductase activity, acting on the aldehyde or oxo group of donors, disulfide as acceptor; thiamin pyrophosphate binding; oxoglutarate dehydrogenase (succinyl-transferring) activity
Molecular function: oxoglutarate dehydrogenase (succinyl-transferring) activity; thiamine pyrophosphate binding; oxoglutarate dehydrogenase (NAD+) activity
Process: metabolic process; small molecule metabolic process; alcohol metabolic process; monosaccharide metabolic process; hexose metabolic process; glucose metabolic process; glucose catabolic process; glycolysis

References
PMID 15489334, PMID 19608861, PMID 12853948, PMID 17370265, PMID 1542694, PMID 7622061, PMID 18973345